MAOA (monoamine oxidase A)
Signalling relations curated in SPIKE. Organism: Homo sapiens.

Interacts with: NDRG1 (Y2H) [PMID 17145710]